KRT1
Type: protein
Organism: Homo sapiens
Identifier: P04264
Protein name: Keratin, type II cytoskeletal 1

Targets:
KRT1 up-regulates the quantity of MPO by binding. PMID 17591979
KRT1 up-regulates the activity of APC by phosphorylation. PMID 18359618